# GRM4
Organism: Homo sapiens

Complexes listed under this subunit:
- Glutamate receptor 4 complex, metabotropic: GRM4 [CORUM; PMID 20826542]
- mGluR2-mGluR4 complex: GRM2, GRM4 [CORUM, PDB; PMID 24381270; PDB:8wgc, PDB:8wgd, PDB:8wg9]